4,4'-Diisothiocyanostilbene-2,2'-Disulfonic Acid
Rattus norvegicus, Comparative Toxicogenomics Database, MeSH D017878

4,4'-Diisothiocyanostilbene-2,2'-Disulfonic Acid analog results in decreased activity of protein:
- Clcnka, Clcnkb (PMID 15167890)

4,4'-Diisothiocyanostilbene-2,2'-Disulfonic Acid results in decreased activity of protein:
- Slc4a4 (PMID 17325238)

Interactions in context:
- 4,4'-Diisothiocyanostilbene-2,2'-Disulfonic Acid inhibits the reaction [Staurosporine promotes the reaction [VDAC1 protein binds to VDAC1 protein]] (PMID 20937774)

Effects on cell and tissue processes:
- 4,4'-Diisothiocyanostilbene-2,2'-Disulfonic Acid promotes the reaction [[methylmercuric chloride affects cellular calcium ion homeostasis] which results in increased abundance of Calcium], in Cerebral Cortex, Neurons, Cells, Cultured, Cytosol (PMID 35678294)
- 4,4'-Diisothiocyanostilbene-2,2'-Disulfonic Acid inhibits the reaction [SCT protein results in increased epithelial fluid transport], in Bile Ducts, Epithelium, Cells, Cultured (PMID 18988797)
- 4,4'-Diisothiocyanostilbene-2,2'-Disulfonic Acid results in decreased high-affinity phosphate transmembrane transporter activity, in Aorta, Muscle, Smooth, Vascular, Cells, Cultured (PMID 31886722)
- [4,4'-Diisothiocyanostilbene-2,2'-Disulfonic Acid results in decreased high-affinity phosphate transmembrane transporter activity] which results in decreased uptake of Phosphates, in Aorta, Muscle, Smooth, Vascular, Cells, Cultured (PMID 31886722)
- 4,4'-Diisothiocyanostilbene-2,2'-Disulfonic Acid inhibits the reaction [[Sodium Chloride deficiency results in increased hypotonic response] which results in increased secretion of Excitatory Amino Acid Agonists], in Hippocampus (PMID 11512036)
- 4,4'-Diisothiocyanostilbene-2,2'-Disulfonic Acid inhibits the reaction [[Sodium Chloride deficiency results in increased hypotonic response] which results in increased secretion of gamma-Aminobutyric Acid], in Hippocampus (PMID 11512036)
- 4,4'-Diisothiocyanostilbene-2,2'-Disulfonic Acid inhibits the reaction [[methylmercuric chloride affects mitochondrial calcium ion homeostasis] which results in increased abundance of Calcium], in Cerebral Cortex, Neurons, Cells, Cultured, Mitochondria (PMID 35678294)
- 4,4'-Diisothiocyanostilbene-2,2'-Disulfonic Acid results in decreased sodium:phosphate symporter activity, in Aorta, Muscle, Smooth, Vascular, Cells, Cultured (PMID 31886722)
- [4,4'-Diisothiocyanostilbene-2,2'-Disulfonic Acid results in decreased sodium:phosphate symporter activity] which results in decreased uptake of Phosphates, in Aorta, Muscle, Smooth, Vascular, Cells, Cultured (PMID 31886722)
